Organism: Escherichia coli
Category: Metabolite Pathway / Metabolic

## Description
The citric acid cycle (also named tricarboxylic acid (TCA) cycle or the Krebs cycle), is a collection of 9 enzyme-catalyzed chemical reactions that occur in all living cells undergoing aerobic respiration. The citric acid cycle itself was officially identified in 1937 by Hans Adolf Krebs, who received the Nobel Prize for this discovery in 1953. In eukaryotes, the citric acid cycle occurs in the mitochondria. In prokaryotes, the TCA cycle occurs in the cytoplasm. The TCA cycle starts with acetyl-CoA, which is the “fuel†for the entire cycle. This important molecule comes from the breakdown of glycogen (a stored form of glucose), fats, and many amino acids. At beginning, acetyl-CoA first transfers its 2-carbon acetyl group to the 4-carbon acceptor compound called oxaloacetate to form the 6-carbon compound (citrate) for which the cycle is named. The resulting citrate will have numbers of chemical transformations, whereby it loses one carboxyl group (leading to the 5-carbon compound called alpha-ketoglutarate) and then a second carboxyl group (leading to the 4-carbon compound called succinate). Succinate molecule is further oxidized to fumarate, then malate and finally oxaloacetate. The regeneration of the 4-carbon oxaloacetate, allows the TCA cycle to continue. Oxidation step generates energy that is transferring energy-rich electrons for NAD+ to form NADH in TCA cycle. Each acetyl group will generate 3 NADH in TCA cycle.

## Proteins
Aconitate hydratase 1 (acnA, P25516); lipoamide dehydrogenase (lpd, P0A9P0); succinate dehydrogenase, FeS subunit (sdhB, P07014); Fumarate hydratase class I, anaerobic (fumB, P14407); succinate:quinone oxidoreductase, FAD binding protein (sdhA, P0AC41); succinate dehydrogenase fumarate reductase, membrane anchor subunit (sdhD, P0AC44); succinate dehydrogenase (sdhC, P69054); Dihydrolipoyllysine-residue succinyltransferase component of 2-oxoglutarate dehydrogenase complex (sucB, P0AFG6); 2-oxoglutarate dehydrogenase E1 component (sucA, P0AFG3); Succinyl-CoA ligase [ADP-forming] subunit alpha (sucD, P0AGE9); Succinyl-CoA ligase [ADP-forming] subunit beta (sucC, P0A836); Fumarate hydratase class I, aerobic (fumA, P0AC33); Isocitrate dehydrogenase [NADP] (icd, P08200); Fumarate hydratase class II (fumC, P05042); Malate:quinone oxidoreductase (mqo, P33940); Citrate synthase monomer (gltA, P0ABH7); Malate dehydrogenase (mdh, P61889); Aconitate hydratase 2 (acnB, P36683)

## Metabolites
Acetyl-CoA; Adenosine diphosphate; Adenosine triphosphate; Carbon dioxide; Citric acid; Coenzyme A; D-threo-Isocitric acid; Fumaric acid; Hydrogen Ion; Hydroquinone; L-Malic acid; NAD; NADH; NADP; NADPH; Oxalacetic acid; Oxoglutaric acid; Phosphate; Quinone; Succinic acid; Succinyl-CoA; Ubiquinol-3; Ubiquinone-3; Water; cis-Aconitic acid

## Reactions and transport
1. Water + Oxalacetic acid + Acetyl-CoA => Coenzyme A + Citric acid + Hydrogen Ion; enzyme: citrate synthase (gltA)
2. Citric acid => Water + cis-Aconitic acid; enzyme: Citrate hydro-lyase (acnB), Citrate hydro-lyase (cis-aconitate-forming) (acnA); EC 4.2.1.3
3. cis-Aconitic acid + Water => D-threo-Isocitric acid; enzyme: Citrate hydro-lyase (cis-aconitate-forming) (acnA), Citrate hydro-lyase (acnB)
4. NADP + D-threo-Isocitric acid => Oxoglutaric acid + Carbon dioxide + NADPH; enzyme: citrate dehydrogenase (icd); EC 1.1.1.42
5. Coenzyme A + Oxoglutaric acid + NAD => NADH + Succinyl-CoA + Carbon dioxide; enzyme: 2-oxoglutarate dehydrogenase (lpd, sucB, sucA); EC 1.2.4.2
6. Adenosine diphosphate + Succinyl-CoA + Phosphate => Coenzyme A + Succinic acid + Adenosine triphosphate; enzyme: succinyl-CoA synthetase (sucD, sucC); EC 6.2.1.5
7. Succinic acid + Ubiquinone-3 => Ubiquinol-3 + Fumaric acid; enzyme: succinate:quinone oxidoreductase (sdhA, sdhB, sdhD, sdhC)
8. Water + Fumaric acid => L-Malic acid; enzyme: fumarase hydratase (fumC, fumB, fumA); EC 4.2.1.2
9. L-Malic acid + NAD => NADH + Hydrogen Ion + Oxalacetic acid; enzyme: malate dehydrogenase (mdh); EC 1.1.1.37
10. Quinone + L-Malic acid => Oxalacetic acid + Hydroquinone; enzyme: Malate:quinone oxidoreductase (mqo)

## Linked pathways
ornithine metabolism (SMP00813); glycolysis and pyruvate dehydrogenase (SMP00807); Aspartate metabolism (SMP00809)

## References
PMID 13152052, PMID 3889909, PMID 3332995, PMID 9421904, PMID 1541275, PMID 9097039, PMID 8202364, PMID 9278503, PMID 16738553, PMID 9352899, PMID 3112144, PMID 8905232, PMID 6376123, PMID 6376124, PMID 6352260, PMID 3002435, PMID 9097040

Pathway: TCA Cycle (Ubiquinol-3) (SMP0001019, PW001003)